Organism: Escherichia coli O7:K1 (strain IAI39 / ExPEC)

Member: Phosphomethylpyrimidine synthase, gene thiC (ECIAI39_4384), UniProt B7NRS7, EC 4.1.99.17
  5-amino-1-(5-phospho-beta-D-ribosyl)imidazole + S-adenosyl-L-methionine = 4-amino-2-methyl-5-(phosphooxymethyl)pyrimidine + CO + 5'-deoxyadenosine + formate + L-methionine + 3 H(+) [RHEA:24840]
  Cofactors: [4Fe-4S] cluster
  Evidence for the pathway: by sequence model
Member: Thiazole synthase, gene thiG (ECIAI39_4380), UniProt B7NRS3, EC 2.8.1.10
  [ThiS sulfur-carrier protein]-C-terminal-Gly-aminoethanethioate + 2-iminoacetate + 1-deoxy-D-xylulose 5-phosphate = [ThiS sulfur-carrier protein]-C-terminal Gly-Gly + 2-[(2R,5Z)-2-carboxy-4-methylthiazol-5(2H)-ylidene]ethyl phosphate + 2 H2O + H(+) [RHEA:26297]
  Location: Cytoplasm
  Function: Catalyzes the rearrangement of 1-deoxy-D-xylulose 5-phosphate (DXP) to produce the thiazole phosphate moiety of thiamine. Sulfur is provided by the thiocarboxylate moiety of the carrier protein ThiS. In vitro, sulfur can be provided by H(2)S.
  Evidence for the pathway: by sequence model
Member: tRNA sulfurtransferase, gene thiI (ECIAI39_0253), UniProt B7NJ74, EC 2.8.1.4
  [ThiI sulfur-carrier protein]-S-sulfanyl-L-cysteine + a uridine in tRNA + 2 reduced [2Fe-2S]-[ferredoxin] + ATP + H(+) = [ThiI sulfur-carrier protein]-L-cysteine + a 4-thiouridine in tRNA + 2 oxidized [2Fe-2S]-[ferredoxin] + AMP + diphosphate [RHEA:24176]
  [ThiS sulfur-carrier protein]-C-terminal Gly-Gly-AMP + S-sulfanyl-L-cysteinyl-[cysteine desulfurase] + AH2 = [ThiS sulfur-carrier protein]-C-terminal-Gly-aminoethanethioate + L-cysteinyl-[cysteine desulfurase] + A + AMP + 2 H(+) [RHEA:43340]
  Location: Cytoplasm
  Evidence for the pathway: by sequence model

Sub-pathway: 4-methyl-5-(2-phosphoethyl)-thiazole from 5-(2-hydroxyethyl)-4-methylthiazole
Step 1 of 1: Hydroxyethylthiazole kinase, gene thiM (ECIAI39_0913), UniProt B7NPM9, EC 2.7.1.50
  5-(2-hydroxyethyl)-4-methylthiazole + ATP = 4-methyl-5-(2-phosphooxyethyl)-thiazole + ADP + H(+) [RHEA:24212]
  Cofactors: Mg(2+)
  Function: Catalyzes the phosphorylation of the hydroxyl group of 4-methyl-5-beta-hydroxyethylthiazole (THZ).
  Evidence for the pathway: by sequence model

Pathway: thiamine diphosphate biosynthesis (cofactor biosynthesis) in Escherichia coli O7:K1 (strain IAI39 / ExPEC).
